A biochemical reaction

Equation:
4-Hydroxybenzoate + Oxygen + NADPH + H+ <=> 3,4-Dihydroxybenzoate + NADP+ + H2O

Compounds:
  H2O (C00001, H2O)
  NADPH (C00005, C21H30N7O17P3)
  NADP+ (C00006, C21H29N7O17P3)
  Oxygen (C00007, O2)
  H+ (C00080, H)
  4-Hydroxybenzoate (C00156, C7H6O3)
  3,4-Dihydroxybenzoate (C00230, C7H6O4)

Substrate-product pairs:
  NADPH / NADP+ (RC00001)
  4-Hydroxybenzoate / 3,4-Dihydroxybenzoate (RC00046)

Pathways:
  Benzoate degradation (map00362)
  Metabolic pathways (map01100)
  Microbial metabolism in diverse environments (map01120)
  Degradation of aromatic compounds (map01220)

The reaction described above: 4-hydroxybenzoate,NADPH:oxygen oxidoreductase (3-hydroxylating)
KEGG reaction R01298

Enzymes:
  4-hydroxybenzoate 3-monooxygenase (EC 1.14.13.2)
  4-hydroxybenzoate 3-monooxygenase [NAD(P)H] (EC 1.14.13.33)

Orthologs:
  p-hydroxybenzoate 3-monooxygenase (pobA, K00481)

Comment:
  NADH (ec 1.14.13.33, see R1296)

Cross-references:
  RHEA: 19480
